Reaction class: C2b-C6a:C2c+*-*+O6a:O1a-O6a
KEGG reaction class RC02118 (atom-type changes at the reaction centre, the different atoms and the matched atoms)

Substrate-product pairs:
Formate / 1,2-Dihydroxy-5-(methylthio)pent-1-en-3-one

Reactions:
1,2-Dihydroxy-5-(methylthio)pent-1-en-3-one + Oxygen <=> 3-(Methylthio)propanoate + Formate + CO (R07363)
1,2-Dihydroxy-5-(methylthio)pent-1-en-3-one + Oxygen <=> 4-Methylthio-2-oxobutanoic acid + Formate (R07364)

Orthologs:
1,2-dihydroxy-3-keto-5-methylthiopentene dioxygenase [EC:1.13.11.53 1.13.11.54] (K08967)
